NCAPG2: pathway-derived functional interactions
Reactome functional interaction network. Organism: Homo sapiens.

- NCAPG2 acts on [activation, same complex, shared input] H4C1.
- NCAPG2 is acted on by [catalysis] CCNB1, CDK1.
- NCAPG2 is functionally linked, without direction, to [same complex, same reaction, shared input] RB1.
- NCAPG2 is functionally linked, without direction, to [same complex, shared input] MCPH1, NCAPD3, NCAPH2, PLK1, SET, SMC2, SMC4.